Reactions of EC class 3.1.30 outside named pathways (BKMS-react)

- Aspergillus nuclease S1 (EC 3.1.30.1): adenosine 3',5'-bisphosphate + H2O = AMP + phosphate
   note: natural substrates
   ids: KEGG R00188; MetaCyc 325-BISPHOSPHATE-NUCLEOTIDASE-RXN; SABIO-RK 736; BRENDA BR10692
- Aspergillus nuclease S1 (EC 3.1.30.1): 2'-AMP + H2O = adenosine + phosphate
   note: natural substrates
   ids: MetaCyc RXN-14513; SABIO-RK 10734; BRENDA BS64619
- Aspergillus nuclease S1 (EC 3.1.30.1); Serratia marcescens nuclease (EC 3.1.30.2): generic polynucleotide substrate + H2O = 5'-phosphomononucleotide + 5'-phosphooligonucleotide
   note: natural substrates, generic, polymer, nucleotide
   ids: MetaCyc 3.1.30.1-RXN,3.1.30.2-RXN
- Aspergillus nuclease S1 (EC 3.1.30.1): DNA + H2O = 5'-phosphomononucleotides + 5'-phosphooligonucleotides
   note: natural substrates, generic, nucleotide
   ids: BRENDA BS369737
- Aspergillus nuclease S1 (EC 3.1.30.1); Serratia marcescens nuclease (EC 3.1.30.2): RNA + H2O = 5'-phosphomononucleotides + 5'-phosphooligonucleotides
   note: natural substrates, generic, nucleotide
   ids: BRENDA BS93480
- Aspergillus nuclease S1 (EC 3.1.30.1): DNA + H2O = nicked DNA
   note: natural substrates, generic, nucleotide
   ids: BRENDA BS370939
- Aspergillus nuclease S1 (EC 3.1.30.1): heteroduplex DNA + H2O = nicked DNA
   note: natural substrates, generic, nucleotide
   ids: BRENDA BS370984
- Aspergillus nuclease S1 (EC 3.1.30.1): RNA + H2O = fragments of RNA
   note: natural substrates, generic, protein
   ids: BRENDA BS371146
- Aspergillus nuclease S1 (EC 3.1.30.1): ssDNA + H2O = fragments of ssDNA
   note: natural substrates, generic, nucleotide, protein
   ids: BRENDA BS371166